Equation: apo-[propionyl-CoA:carbon-dioxide ligase (ADP-forming)] + biotin + ATP = holo-[propionyl-CoA:carbon-dioxide ligase (ADP-forming)] + AMP + diphosphate + H(+)
Left side:
- apo-[propionyl-CoA:carbon-dioxide ligase (ADP-forming)]: GENERIC:10511; reactive part L-lysine residue (CHEBI:29969)
- biotin [biotinate]: CHEBI:57586; formula C10H15N2O3S, charge -1; SMILES O=C([O-])CCCC[C@@H]1SC[C@@H]2NC(=O)N[C@@H]21
- ATP [ATP(4−)]: CHEBI:30616; formula C10H12N5O13P3, charge -4; SMILES Nc1ncnc2c1ncn2[C@@H]1O[C@H](COP(=O)([O-])OP(=O)([O-])OP(=O)([O-])[O-])[C@@H](O)[C@H]1O
Right side:
- holo-[propionyl-CoA:carbon-dioxide ligase (ADP-forming)]: GENERIC:10512; reactive part N(6)-biotinyl-L-lysine residue (CHEBI:83144)
- AMP [adenosine 5'-monophosphate(2−)]: CHEBI:456215; formula C10H12N5O7P, charge -2; SMILES Nc1ncnc2c1ncn2[C@@H]1O[C@H](COP(=O)([O-])[O-])[C@@H](O)[C@H]1O
- diphosphate [diphosphate(3−)]: CHEBI:33019; formula HO7P2, charge -3; SMILES O=P([O-])([O-])OP(=O)([O-])O
- H(+) [hydron]: CHEBI:15378; formula H, charge 1; SMILES [H+]
Reaction SMILES (left to right): *N[C@@H](CCCC[NH3+])C(*)=O.[H][C@]12CS[C@@H](CCCCC(=O)[O-])[C@@]1([H])NC(=O)N2.NC1=NC=NC2=C1N=CN2[C@@H]1O[C@H](COP(=O)([O-])OP(=O)([O-])OP(=O)([O-])[O-])[C@@H](O)[C@H]1O>>*N[C@@H](CCCCNC(=O)CCCC[C@@H]1SC[C@]2([H])NC(=O)N[C@]12[H])C(*)=O.NC1=NC=NC2=C1N=CN2[C@@H]1O[C@H](COP(=O)([O-])[O-])[C@@H](O)[C@H]1O.O=P([O-])([O-])OP(=O)([O-])O.[H+]
Status: approved, chemically balanced.

Enzymes curated in Swiss-Prot (4 proteins, 4 organisms):
- Homo sapiens (Human): HLCS (P50747; physiological direction left-to-right; experimental; PMID:7753853)
- Mus musculus (Mouse): Hlcs (Q920N2; physiological direction left-to-right; by similarity)
- Saccharomyces cerevisiae (strain ATCC 204508 / S288c) (Baker's yeast): BPL1 (P48445)
- Schizosaccharomyces pombe (strain 972 / ATCC 24843) (Fission yeast): bpl1 (O14353)

Literature: PMID:16134170, PMID:14284697, PMID:10590022

Enzyme classification: EC 6.3.4.10, biotin--[propionyl-CoA-carboxylase (ATP-hydrolyzing)] ligase
Gene Ontology function: GO:0004077 biotin--[biotin carboxyl-carrier protein] ligase activity
Cross-references: MetaCyc 6.3.4.10-RXN; KEGG R04582
Rhea entry RHEA:11204.
